Ketamine
Oryctolagus cuniculus, Comparative Toxicogenomics Database, MeSH D007649

Effects on cell and tissue processes:
- Ketamine inhibits the reaction [Norepinephrine results in increased vasoconstriction], in Lung, Arteries (PMID 7705129)
- Ketamine inhibits the reaction [Potassium Chloride results in increased vasoconstriction], in Lung, Arteries (PMID 7705129)
- Ketamine results in increased vasodilation, in Lung, Arteries (PMID 7705129)
